Cftr
Organism: Mus musculus
Protein name: Cystic fibrosis transmembrane conductance regulator

Ligands in cell-cell communication lists:
Hsp90aa1 (Heat shock protein HSP 90-alpha): listed by Baccin 2020, Cain 2020, CellTalkDB, LIANA mouse consensus, OmniPath ligrecextra, Skelly 2018; ecm ligand; curators' verdict: not expressed; PMID 9843494, 10982807, 29924966
S100a10 (Protein S100-A10): listed by ConnectomeDB2025, LIANA mouse consensus; inferred from the human pair; PMID 19847291
Avp (Vasopressin-neurophysin 2-copeptin): listed by NicheNet v1; predicted
Cdh1 (Cadherin-1): listed by NicheNet v1; predicted
Dsg1a (Desmoglein-1-alpha): listed by NicheNet v1; predicted
Egf (Pro-epidermal growth factor): listed by NicheNet v1; predicted
Fat1: listed by NicheNet v1; predicted
Fat2 (Protocadherin Fat 2): listed by NicheNet v1; predicted
Grn (Progranulin): listed by NicheNet v1; predicted
Lgals3 (Galectin-3): listed by NicheNet v1; predicted
Pcdh15 (Protocadherin-15): listed by NicheNet v1; predicted
Pkd1 (Polycystin-1): listed by NicheNet v1; predicted
Shank2 (SH3 and multiple ankyrin repeat domains protein 2): listed by LIANA mouse consensus
Tro: listed by NicheNet v1; predicted
Wnt5a (Protein Wnt-5a): listed by NicheNet v1; predicted